Ptgdr, prostaglandin D2 receptor-like (Rattus norvegicus)
=========================================================

Lipid-related gene in the LIPID MAPS Proteome Database (LMP013572). Gene ID 498475. UniProt Q9R261.

Synonyms: RGD1565108;
Alternate names: prostaglandin D2 receptor; PGD receptor; PGD2 receptor; prostanoid DP receptor; prostaglandin D receptor;
Map Location: 15p14
Function: Receptor for prostaglandin D2 (PGD2). The activity of this receptor is mainly mediated by G(s) proteins that stimulate adenylate cyclase, resulting in an elevation of intracellular cAMP. A mobilization of calcium is also observed, but without formation of inositol 1,4,5-trisphosphate
Similarity: Belongs to the G-protein coupled receptor 1 family
Subcellular Location: Cell membrane ; Multi-pass membrane protein .
Tissue Specificity: Strongly expressed in eye and gastrointestinal tract (GIT), moderately in the brain and oviduct and weakly in the epididymis. In the eye, expressed in the epithelium of the iris and ciliary body and in photoreceptor cells of the retina. In the brain, expressed in leptomeninges, choroid plexus and spinal cord (sensory and motor neurons of the dorsal and ventral horns). In the stomach, expressed in the mucous-secreting goblet cells and the columnar epithelium. Expressed in platelets
KEGG pathways: Neuroactive ligand-receptor interaction
GO function: prostaglandin D receptor activity (IEA)
GO component: integral component of membrane (IEA); plasma membrane (IEA)
Domains: G protein-coupled receptor, rhodopsin-like; GPCR, rhodopsin-like, 7TM; Prostaglandin D receptor; Prostanoid receptor